MLC1 (SGD:S000003074)
GO-CAM causal activity model. Organism: Saccharomyces cerevisiae S288C.

Annotated activities:
- MLC1 acts in vesicle-mediated transport [mutant phenotype: PMID 12456647]
- MLC1 acts in protein localization to cell division site involved in mitotic actomyosin contractile ring assembly (input IQG1) [genetic interaction, mutant phenotype: PMID 10873803, PMID 11082046]
- MLC1 has myosin II heavy chain binding; input MYO1 [physical interaction: PMID 11082046, PMID 15210731]
- MLC1 has myosin V binding [direct assay: PMID 9700160]
- MLC1 has protein binding; input MYO1 [physical interaction: PMID 15210731]
- MLC1 has protein binding; input IQG1 [physical interaction: PMID 10873803, PMID 11082046]
Other statements:
- MLC1 (located in cellular bud neck contractile ring) [direct assay: PMID 11082046]
- MLC1 (located in cellular bud neck) [direct assay: PMID 10873803]
- MLC1 (located in cellular bud neck) [direct assay: PMID 15210731]
- MLC1 (located in cellular bud tip) [direct assay: PMID 15210731]
- MLC1 (located in site of polarized growth) [direct assay: PMID 10873803]
- MLC1 (located in vesicle) [direct assay: PMID 12456647]
- MLC1 (part of MIH complex) [direct assay: PMID 24895401]
- MLC1 (part of MIH complex) [physical interaction: PMID 24413167]
- MLC1 (part of MIH complex) [physical interaction: PMID 24895401]
- MLC1 (part of myosin II complex) [physical interaction: PMID 15210731]